RHEA:60172: 5-methylaminomethyl-S-(2E)-geranyl-thiouridine(34) in tRNA + selenophosphate + H(+) = 5-methylaminomethyl-2-(Se-phospho)selenouridine(34) in tRNA + (2E)-thiogeraniol

Participants:
- 5-methylaminomethyl-S-(2E)-geranyl-thiouridine(34) in tRNA: GENERIC:14654; reactive part 5-methylaminomethyl-S-(2E)-geranyl-thiouridine 5'-monophosphate residue (CHEBI:140632)
- selenophosphate: CHEBI:16144; formula O3PSe, charge -3; SMILES [O-]P([O-])([O-])=[Se]
- H(+) [hydron]: CHEBI:15378; formula H, charge 1; SMILES [H+]
- 5-methylaminomethyl-2-(Se-phospho)selenouridine(34) in tRNA: GENERIC:15523; reactive part 5-methylaminomethyl-2-(Se-phospho)selenouridine 5'-monophosphate residue (CHEBI:143702)
- (2E)-thiogeraniol [thiogeraniol]: CHEBI:143703; formula C10H18S, charge 0; SMILES CC(C)=CCC/C(C)=C/CS
Reaction SMILES (left to right): *O[C@H]1[C@@H](O)[C@H](N2C=C(C[NH2+]C)C(=O)N=C2SC/C=C(\C)CCC=C(C)C)O[C@@H]1COP(*)(=O)[O-].[O-]P([O-])([O-])=[Se].[H+]>>*O[C@H]1[C@@H](O)[C@H](N2C=C(C[NH2+]C)C(=O)N=C2[Se]P(=O)([O-])[O-])O[C@@H]1COP(*)(=O)[O-].CC(C)=CCC/C(C)=C/CS
Status: approved, chemically balanced.
Cross-references: EcoCyc RXN-20756; MetaCyc RXN-20756; KEGG R12582
Comment: RHEA:60172 part of RHEA:42716

Enzymes curated in Swiss-Prot (102 proteins, 102 organisms):
- Escherichia coli (strain K12): selU, tRNA 2-selenouridine synthase (P33667; physiological direction left-to-right; experimental; PMID:29862510)
- Aeromonas hydrophila subsp. hydrophila (strain ATCC 7966 / DSM 30187 / BCRC 13018 / CCUG 14551 / JCM 1027 / KCTC 2358 / NCIMB 9240 / NCTC 8049): selU, tRNA 2-selenouridine synthase (A0KKE6; physiological direction left-to-right; by sequence model)
- Aeromonas salmonicida (strain A449): selU, tRNA 2-selenouridine synthase (A4SMM2; physiological direction left-to-right; by sequence model)
- Alcanivorax borkumensis (strain ATCC 700651 / DSM 11573 / NCIMB 13689 / SK2): selU, tRNA 2-selenouridine synthase (Q0VNT0; physiological direction left-to-right; by sequence model)
- Azotobacter vinelandii (strain DJ / ATCC BAA-1303): selU, tRNA 2-selenouridine synthase (C1DNN5; physiological direction left-to-right; by sequence model)
- Bdellovibrio bacteriovorus (strain ATCC 15356 / DSM 50701 / NCIMB 9529 / HD100): selU, tRNA 2-selenouridine synthase (Q6MK43; physiological direction left-to-right; by sequence model)
- Bordetella bronchiseptica (strain ATCC BAA-588 / NCTC 13252 / RB50) (Alcaligenes bronchisepticus): selU, tRNA 2-selenouridine synthase (Q7WE96; physiological direction left-to-right; by sequence model)
- Bordetella petrii (strain ATCC BAA-461 / DSM 12804 / CCUG 43448 / CIP 107267 / Se-1111R): selU, tRNA 2-selenouridine synthase (A9I3Z9; physiological direction left-to-right; by sequence model)
- Chromohalobacter israelensis (strain ATCC BAA-138 / DSM 3043 / CIP 106854 / NCIMB 13768 / 1H11) (Chromohalobacter salexigens): selU, tRNA 2-selenouridine synthase (Q1R084; physiological direction left-to-right; by sequence model)
- Colwellia psychrerythraea (strain 34H / ATCC BAA-681) (Vibrio psychroerythus): selU, tRNA 2-selenouridine synthase (Q488J6; physiological direction left-to-right; by sequence model)
- Cronobacter sakazakii (strain ATCC BAA-894) (Enterobacter sakazakii): selU, tRNA 2-selenouridine synthase (A7MJZ3; physiological direction left-to-right; by sequence model)
- Cupriavidus necator (strain ATCC 17699 / DSM 428 / KCTC 22496 / NCIMB 10442 / H16 / Stanier 337) (Ralstonia eutropha): selU, tRNA 2-selenouridine synthase (Q0KEU1; physiological direction left-to-right; by sequence model)
- Cupriavidus pinatubonensis (strain JMP 134 / LMG 1197) (Cupriavidus necator (strain JMP 134)): selU, tRNA 2-selenouridine synthase (Q476K0; physiological direction left-to-right; by sequence model)
- Cupriavidus taiwanensis (strain DSM 17343 / BCRC 17206 / CCUG 44338 / CIP 107171 / LMG 19424 / R1) (Ralstonia taiwanensis (strain LMG 19424)): selU, tRNA 2-selenouridine synthase (B2AGP0; physiological direction left-to-right; by sequence model)
- Ectopseudomonas mendocina (strain ymp) (Pseudomonas mendocina): selU, tRNA 2-selenouridine synthase (A4XV44; physiological direction left-to-right; by sequence model)
- Escherichia coli (strain 55989 / EAEC): selU, tRNA 2-selenouridine synthase (B7L7D0; physiological direction left-to-right; by sequence model)
- Escherichia coli (strain ATCC 8739 / DSM 1576 / NBRC 3972 / NCIMB 8545 / WDCM 00012 / Crooks): selU, tRNA 2-selenouridine synthase (B1IZ97; physiological direction left-to-right; by sequence model)
- Escherichia coli (strain K12 / DH10B): selU, tRNA 2-selenouridine synthase (B1XFT8; physiological direction left-to-right; by sequence model)
- Escherichia coli (strain K12 / MC4100 / BW2952): selU, tRNA 2-selenouridine synthase (C4ZUV3; physiological direction left-to-right; by sequence model)
- Escherichia coli (strain SE11): selU, tRNA 2-selenouridine synthase (B6I0F4; physiological direction left-to-right; by sequence model)
- Escherichia coli (strain SMS-3-5 / SECEC): selU, tRNA 2-selenouridine synthase (B1LKC2; physiological direction left-to-right; by sequence model)
- Escherichia coli (strain UTI89 / UPEC): selU, tRNA 2-selenouridine synthase (Q1RF31; physiological direction left-to-right; by sequence model)
- Escherichia coli O127:H6 (strain E2348/69 / EPEC): selU, tRNA 2-selenouridine synthase (B7UKI1; physiological direction left-to-right; by sequence model)
- Escherichia coli O139:H28 (strain E24377A / ETEC): selU, tRNA 2-selenouridine synthase (A7ZIR0; physiological direction left-to-right; by sequence model)
- Escherichia coli O157:H7: selU, tRNA 2-selenouridine synthase (Q8XCZ2; physiological direction left-to-right; by sequence model)
- Escherichia coli O157:H7 (strain EC4115 / EHEC): selU, tRNA 2-selenouridine synthase (B5YPM0; physiological direction left-to-right; by sequence model)
- Escherichia coli O17:K52:H18 (strain UMN026 / ExPEC): selU, tRNA 2-selenouridine synthase (B7N958; physiological direction left-to-right; by sequence model)
- Escherichia coli O1:K1 / APEC: selU, tRNA 2-selenouridine synthase (A1A8G9; physiological direction left-to-right; by sequence model)
- Escherichia coli O45:K1 (strain S88 / ExPEC): selU, tRNA 2-selenouridine synthase (B7ME26; physiological direction left-to-right; by sequence model)
- Escherichia coli O6:H1 (strain CFT073 / ATCC 700928 / UPEC): selU, tRNA 2-selenouridine synthase (Q8FK67; physiological direction left-to-right; by sequence model)
- Escherichia coli O6:K15:H31 (strain 536 / UPEC): selU, tRNA 2-selenouridine synthase (Q0TKD8; physiological direction left-to-right; by sequence model)
- Escherichia coli O8 (strain IAI1): selU, tRNA 2-selenouridine synthase (B7M4K7; physiological direction left-to-right; by sequence model)
- Escherichia coli O81 (strain ED1a): selU, tRNA 2-selenouridine synthase (B7MQL5; physiological direction left-to-right; by sequence model)
- Escherichia coli O9:H4 (strain HS): selU, tRNA 2-selenouridine synthase (A7ZXF7; physiological direction left-to-right; by sequence model)
- Escherichia fergusonii (strain ATCC 35469 / DSM 13698 / CCUG 18766 / IAM 14443 / JCM 21226 / LMG 7866 / NBRC 102419 / NCTC 12128 / CDC 0568-73): selU, tRNA 2-selenouridine synthase (B7LJH5; physiological direction left-to-right; by sequence model)
- Hahella chejuensis (strain KCTC 2396): selU, tRNA 2-selenouridine synthase (Q2SQB9; physiological direction left-to-right; by sequence model)
- Hydrogenovibrio crunogenus (strain DSM 25203 / XCL-2) (Thiomicrospira crunogena): selU, tRNA 2-selenouridine synthase (Q31GV5; physiological direction left-to-right; by sequence model)
- Marinobacter nauticus (strain ATCC 700491 / DSM 11845 / VT8) (Marinobacter aquaeolei): selU, tRNA 2-selenouridine synthase (A1U6R9; physiological direction left-to-right; by sequence model)
- Nitrosomonas europaea (strain ATCC 19718 / CIP 103999 / KCTC 2705 / NBRC 14298): selU, tRNA 2-selenouridine synthase (Q82WE9; physiological direction left-to-right; by sequence model)
- Nitrosomonas eutropha (strain DSM 101675 / C91 / Nm57): selU, tRNA 2-selenouridine synthase (Q0AFI5; physiological direction left-to-right; by sequence model)
- Photobacterium profundum (strain SS9): selU, tRNA 2-selenouridine synthase (Q6LP06; physiological direction left-to-right; by sequence model)
- Proteus mirabilis (strain HI4320): selU, tRNA 2-selenouridine synthase (B4F2U3; physiological direction left-to-right; by sequence model)
- Pseudomonas aeruginosa (strain ATCC 15692 / DSM 22644 / CIP 104116 / JCM 14847 / LMG 12228 / 1C / PRS 101 / PAO1): selU, tRNA 2-selenouridine synthase (Q9I382; physiological direction left-to-right; by sequence model)
- Pseudomonas aeruginosa (strain LESB58): selU, tRNA 2-selenouridine synthase (B7UV78; physiological direction left-to-right; by sequence model)
- Pseudomonas aeruginosa (strain UCBPP-PA14): selU, tRNA 2-selenouridine synthase (Q02KC8; physiological direction left-to-right; by sequence model)
- Pseudomonas entomophila (strain DSM 28517 / CCUG 61470 / CECT 7985 / L48): selU, tRNA 2-selenouridine synthase (Q1IEL0; physiological direction left-to-right; by sequence model)
- Pseudomonas fluorescens (strain ATCC BAA-477 / NRRL B-23932 / Pf-5): selU, tRNA 2-selenouridine synthase (Q4KEE7; physiological direction left-to-right; by sequence model)
- Pseudomonas fluorescens (strain Pf0-1): selU, tRNA 2-selenouridine synthase (Q3K9R2; physiological direction left-to-right; by sequence model)
- Pseudomonas paraeruginosa (strain DSM 24068 / PA7) (Pseudomonas aeruginosa (strain PA7)): selU, tRNA 2-selenouridine synthase (A6V7E9; physiological direction left-to-right; by sequence model)
- Pseudomonas putida (strain ATCC 47054 / DSM 6125 / CFBP 8728 / NCIMB 11950 / KT2440): selU, tRNA 2-selenouridine synthase (Q88PM7; physiological direction left-to-right; by sequence model)
- Pseudomonas putida (strain ATCC 700007 / DSM 6899 / JCM 31910 / BCRC 17059 / LMG 24140 / F1): selU, tRNA 2-selenouridine synthase (A5VYQ1; physiological direction left-to-right; by sequence model)
- Pseudomonas putida (strain GB-1): selU, tRNA 2-selenouridine synthase (B0KPF4; physiological direction left-to-right; by sequence model)
- Pseudomonas putida (strain W619): selU, tRNA 2-selenouridine synthase (B1JDU1; physiological direction left-to-right; by sequence model)
- Pseudomonas savastanoi pv. phaseolicola (strain 1448A / Race 6) (Pseudomonas syringae pv. phaseolicola (strain 1448A / Race 6)): selU, tRNA 2-selenouridine synthase (Q48NL9; physiological direction left-to-right; by sequence model)
- Pseudomonas syringae pv. syringae (strain B728a): selU, tRNA 2-selenouridine synthase (Q4ZYK5; physiological direction left-to-right; by sequence model)
- Pseudomonas syringae pv. tomato (strain ATCC BAA-871 / DC3000): selU, tRNA 2-selenouridine synthase (Q889F6; physiological direction left-to-right; by sequence model)
- Psychromonas ingrahamii (strain DSM 17664 / CCUG 51855 / 37): selU, tRNA 2-selenouridine synthase (A1SRN6; physiological direction left-to-right; by sequence model)
- Salmonella agona (strain SL483): selU, tRNA 2-selenouridine synthase (B5EYB4; physiological direction left-to-right; by sequence model)
- Salmonella arizonae (strain ATCC BAA-731 / CDC346-86 / RSK2980): selU, tRNA 2-selenouridine synthase (A9MLB3; physiological direction left-to-right; by sequence model)
- Salmonella choleraesuis (strain SC-B67): selU, tRNA 2-selenouridine synthase (Q57S51; physiological direction left-to-right; by sequence model)
- Salmonella dublin (strain CT_02021853): selU, tRNA 2-selenouridine synthase (B5FLM4; physiological direction left-to-right; by sequence model)
- Salmonella enteritidis: selU, tRNA 2-selenouridine synthase (Q9S4Y8; physiological direction left-to-right; by sequence model)
- Salmonella enteritidis PT4 (strain P125109): selU, tRNA 2-selenouridine synthase (B5QUA2; physiological direction left-to-right; by sequence model)
- Salmonella gallinarum (strain 287/91 / NCTC 13346): selU, tRNA 2-selenouridine synthase (B5R637; physiological direction left-to-right; by sequence model)
- Salmonella heidelberg (strain SL476): selU, tRNA 2-selenouridine synthase (B4T9K6; physiological direction left-to-right; by sequence model)
- Salmonella newport (strain SL254): selU, tRNA 2-selenouridine synthase (B4SXL9; physiological direction left-to-right; by sequence model)
- Salmonella paratyphi A (strain AKU_12601): selU, tRNA 2-selenouridine synthase (B5BD19; physiological direction left-to-right; by sequence model)
- Salmonella paratyphi A (strain ATCC 9150 / SARB42): selU, tRNA 2-selenouridine synthase (Q5PCH1; physiological direction left-to-right; by sequence model)
- Salmonella paratyphi B (strain ATCC BAA-1250 / SPB7): selU, tRNA 2-selenouridine synthase (A9MW55; physiological direction left-to-right; by sequence model)
- Salmonella paratyphi C (strain RKS4594): selU, tRNA 2-selenouridine synthase (C0PVG5; physiological direction left-to-right; by sequence model)
- Salmonella schwarzengrund (strain CVM19633): selU, tRNA 2-selenouridine synthase (B4TMJ2; physiological direction left-to-right; by sequence model)
- Salmonella typhi: selU, tRNA 2-selenouridine synthase (Q8Z8R4; physiological direction left-to-right; by sequence model)
- Salmonella typhimurium (strain LT2 / SGSC1412 / ATCC 700720): selU, tRNA 2-selenouridine synthase (Q8ZR88; physiological direction left-to-right; by sequence model)
- Serratia proteamaculans (strain 568): selU, tRNA 2-selenouridine synthase (A8GFD0; physiological direction left-to-right; by sequence model)
- Shewanella amazonensis (strain ATCC BAA-1098 / SB2B): selU, tRNA 2-selenouridine synthase (A1S1Z4; physiological direction left-to-right; by sequence model)
- Shewanella baltica (strain OS155 / ATCC BAA-1091): selU, tRNA 2-selenouridine synthase (A3DA85; physiological direction left-to-right; by sequence model)
- Shewanella baltica (strain OS185): selU, tRNA 2-selenouridine synthase (A6WHQ4; physiological direction left-to-right; by sequence model)
- Shewanella baltica (strain OS195): selU, tRNA 2-selenouridine synthase (A9KW78; physiological direction left-to-right; by sequence model)
- Shewanella baltica (strain OS223): selU, tRNA 2-selenouridine synthase (B8EBN0; physiological direction left-to-right; by sequence model)
- Shewanella denitrificans (strain OS217 / ATCC BAA-1090 / DSM 15013): selU, tRNA 2-selenouridine synthase (Q12SQ2; physiological direction left-to-right; by sequence model)
- Shewanella frigidimarina (strain NCIMB 400): selU, tRNA 2-selenouridine synthase (Q089T3; physiological direction left-to-right; by sequence model)
- Shewanella halifaxensis (strain HAW-EB4): selU, tRNA 2-selenouridine synthase (B0TMW0; physiological direction left-to-right; by sequence model)
- Shewanella loihica (strain ATCC BAA-1088 / PV-4): selU, tRNA 2-selenouridine synthase (A3Q958; physiological direction left-to-right; by sequence model)
- Shewanella oneidensis (strain ATCC 700550 / JCM 31522 / CIP 106686 / LMG 19005 / NCIMB 14063 / MR-1): selU, tRNA 2-selenouridine synthase (Q8EKA0; physiological direction left-to-right; by sequence model)
- Shewanella pealeana (strain ATCC 700345 / ANG-SQ1): selU, tRNA 2-selenouridine synthase (A8GYV2; physiological direction left-to-right; by sequence model)
- Shewanella piezotolerans (strain WP3 / JCM 13877): selU, tRNA 2-selenouridine synthase (B8CH52; physiological direction left-to-right; by sequence model)
- Shewanella putrefaciens (strain CN-32 / ATCC BAA-453): selU, tRNA 2-selenouridine synthase (A4YBC0; physiological direction left-to-right; by sequence model)
- Shewanella sediminis (strain HAW-EB3): selU, tRNA 2-selenouridine synthase (A8G1H1; physiological direction left-to-right; by sequence model)
- Shewanella sp. (strain ANA-3): selU, tRNA 2-selenouridine synthase (A0KRK0; physiological direction left-to-right; by sequence model)
- Shewanella sp. (strain MR-4): selU, tRNA 2-selenouridine synthase (Q0HNW2; physiological direction left-to-right; by sequence model)
- Shewanella sp. (strain MR-7): selU, tRNA 2-selenouridine synthase (Q0I0D0; physiological direction left-to-right; by sequence model)
- Shewanella sp. (strain W3-18-1): selU, tRNA 2-selenouridine synthase (A1RP95; physiological direction left-to-right; by sequence model)
- Shewanella woodyi (strain ATCC 51908 / MS32): selU, tRNA 2-selenouridine synthase (B1KN07; physiological direction left-to-right; by sequence model)
- Shigella boydii serotype 18 (strain CDC 3083-94 / BS512): selU, tRNA 2-selenouridine synthase (B2TTA2; physiological direction left-to-right; by sequence model)
- Shigella boydii serotype 4 (strain Sb227): selU, tRNA 2-selenouridine synthase (Q324Z4; physiological direction left-to-right; by sequence model)
- Shigella dysenteriae serotype 1 (strain Sd197): selU, tRNA 2-selenouridine synthase (Q32J96; physiological direction left-to-right; by sequence model)
- Shigella flexneri: selU, tRNA 2-selenouridine synthase (Q83SD5; physiological direction left-to-right; by sequence model)
- Shigella flexneri serotype 5b (strain 8401): selU, tRNA 2-selenouridine synthase (Q0T790; physiological direction left-to-right; by sequence model)
- Shigella sonnei (strain Ss046): selU, tRNA 2-selenouridine synthase (Q3Z4Q0; physiological direction left-to-right; by sequence model)
- Sulfurimonas denitrificans (strain ATCC 33889 / DSM 1251) (Thiomicrospira denitrificans (strain ATCC 33889 / DSM 1251)): selU, tRNA 2-selenouridine synthase (Q30RE2; physiological direction left-to-right; by sequence model)
- Sulfurovum sp. (strain NBC37-1): selU, tRNA 2-selenouridine synthase (A6QBB6; physiological direction left-to-right; by sequence model)
- Verminephrobacter eiseniae (strain EF01-2): selU, tRNA 2-selenouridine synthase (A1WIC3; physiological direction left-to-right; by sequence model)

Literature: PMID:29862510
